One subsystem of OptFlux repository model iOD907, a genome-scale metabolic model of Kluyveromyces lactis NRRL Y-1140: 1 reaction and 1 gene.

1. R00670 C3 (L-Ornithine=>Putrescine+CO2), EC 4.1.1.17
   C00077 L-Ornithine -> C00011 CO2 + C00134 Putrescine  (cytoplasmic)
   Genes: SPE1_KLULA_KLLA0B02673g
   KEGG R00670

Subsystem: Arginine and proline metabolism and Glutathione metabolism